cysteine protease avirulence protein AvrRpt2
KEGG ortholog K13439
Symbol: avrRpt2
EC: 3.4.22.-

Pathways:
- Plant-pathogen interaction (map04626)

Functional classification:
- KEGG Orthology (KO) > Brite Hierarchies > Protein families: metabolism > Peptidases and inhibitors
- Peptidases and inhibitors > Cysteine peptidases > Family C70

References:
- Axtell MJ et al. Genetic and molecular evidence that the Pseudomonas syringae type III effector protein AvrRpt2 is a cysteine protease. Mol Microbiol 49:1537-46 (2003) doi:10.1046/j.1365-2958.2003.03666.x
- Whalen MC et al. Identification of Pseudomonas syringae pathogens of Arabidopsis and a bacterial locus determining avirulence on both Arabidopsis and soybean. Plant Cell 3:49-59 (1991) PMID:1824334
